MNXR201743: reaction in the MetaNetX namespace

Reaction: prostaglandin F2alpha (MNXM1364070) [side 1] + 2-oxoglutarate (MNXM1368744) [side 2] = prostaglandin F2alpha (MNXM1364070) [side 2] + 2-oxoglutarate (MNXM1368744) [side 1]
Mass and charge balanced. Transport between compartments.
Compounds:
- prostaglandin F2alpha (MNXM1364070; chebi:57404), C20H33O5, charge -1, SMILES CCCCC[C@H](O)/C=C/[C@@H]1[C@@H](C/C=C\CCCC(=O)[O-])[C@@H](O)C[C@H]1O
- 2-oxoglutarate (MNXM1368744; chebi:16810), C5H4O5, charge -2, SMILES O=C([O-])CCC(=O)C(=O)[O-]

The same reaction in each source database:
- Rhea 72507: prostaglandin F2alpha(out) + 2-oxoglutarate(in) = prostaglandin F2alpha(in) + 2-oxoglutarate(out)
